MNXR177218: RXN-8401.c

Reaction: trichloromethyl(.) + chloride + Acceptor = tetrachloromethane + a reduced two electron carrier
Not balanced or not checked.

The same reaction in each source database:
- ModelSEED rxn24897 (RXN-8401.c): Tetrachloromethane + Donor-H2 = H+ + Cl- + Acceptor + trichloromethyl radical
